Tnfrsf1a: innate immunity interactions
Curated in InnateDB. Organism: Mus musculus.

- Chuk interacts with Tnfrsf1a (physical association). coimmunoprecipitation, embryonic fibroblast cell line, PMID 19150425; affinity chromatography technology, PMID 16547522
- Chuk physically interacts with Tnfrsf1a (physical interaction). coimmunoprecipitation, fibroblast, PMID 10795740
- Grn interacts with Tnfrsf1a (physical association). coimmunoprecipitation, epithelial cell, chondrocyte, PMID 24703938
- Ikbkb interacts with Tnfrsf1a (physical association). coimmunoprecipitation, embryonic fibroblast cell line, PMID 19150425; affinity chromatography technology, PMID 16547522
- Ikbkb physically interacts with Tnfrsf1a (physical interaction). coimmunoprecipitation, fibroblast, PMID 10795740
- Ikbkg interacts with Tnfrsf1a (physical association). coimmunoprecipitation, embryonic fibroblast cell line, PMID 17702576; coimmunoprecipitation, embryonic fibroblast cell line, PMID 19150425; affinity chromatography technology, PMID 16547522
- Ikbkg physically interacts with Tnfrsf1a (physical interaction). coimmunoprecipitation, fibroblast, PMID 10795740
- Map3k7 interacts with Tnfrsf1a (physical association). coimmunoprecipitation, embryonic fibroblast cell line, PMID 19150425
- Map3k7 physically interacts with Tnfrsf1a (physical interaction). coimmunoprecipitation, embryonic fibroblast cell line, PMID 15175328
- Mapk1 physically interacts with Tnfrsf1a (physical interaction). affinity chromatography technology, macrophage, bone marrow, PMID 10551865
- OPTN interacts with Tnfrsf1a (physical association). anti tag coimmunoprecipitation, embryonic fibroblast cell line, PMID 17702576
- Optn interacts with Tnfrsf1a (physical association). coimmunoprecipitation, embryonic fibroblast cell line, PMID 17702576
- Phosphorylation of Tnfrsf1a by Mapk1 (phosphorylation; Mapk1 as enzyme, Tnfrsf1a as enzyme target). protein kinase assay, macrophage, PMID 10551865
- Prkcd interacts with Tnfrsf1a (physical association). coimmunoprecipitation, embryonic fibroblast cell line, PMID 19150425
- Ripk1 interacts with Tnfrsf1a (physical association). anti bait coimmunoprecipitation, PMID 16680093; coimmunoprecipitation, embryonic fibroblast cell line, PMID 17702576; coimmunoprecipitation, embryonic fibroblast cell line, PMID 19150425; anti bait coimmunoprecipitation, PMID 18719121; affinity chromatography technology, PMID 23602765; affinity chromatography technology, PMID 16547522
- Ripk1 physically interacts with Tnfrsf1a (physical interaction). coimmunoprecipitation, embryonic fibroblast cell line, PMID 15175328; coimmunoprecipitation, fibroblast, PMID 10795740
- TRAF2 interacts with Tnfrsf1a (physical association). coimmunoprecipitation, embryonic fibroblast cell line, PMID 19150425
- Tab2 interacts with Tnfrsf1a (physical association). coimmunoprecipitation, embryonic fibroblast cell line, PMID 19150425
- Tnfrsf1a interacts with Prkce (physical association). coimmunoprecipitation, embryonic fibroblast cell line, PMID 19150425
- Tnfrsf1a interacts with Tnf (physical association). surface plasmon resonance, PMID 11448951; affinity chromatography technology, PMID 18621737; affinity chromatography technology, PMID 24469399
- Tnfrsf1a interacts with Tradd (physical association). coimmunoprecipitation, embryonic fibroblast cell line, PMID 19150425; anti bait coimmunoprecipitation, PMID 19641494
- Tnfrsf1a physically interacts with Mapk3 (physical interaction). pull down, macrophage, bone marrow, PMID 10551865
- Tnfrsf1a physically interacts with Stat3 (physical interaction; Tnfrsf1a dna). chromatin immunoprecipitation assays, fibroblast, embryonic fibroblast cell line, PMID 18065416
- Tradd physically interacts with Tnfrsf1a (physical interaction). gst pull down, kidney cell line, PMID 11181075; coimmunoprecipitation, fibroblast, PMID 10795740
- Traf2 interacts with Tnfrsf1a (physical association). coimmunoprecipitation, embryonic fibroblast cell line, PMID 19150425; anti bait coimmunoprecipitation, PMID 18719121
- Traf2 physically interacts with Tnfrsf1a (physical interaction). gst pull down, kidney cell line, PMID 11181075; coimmunoprecipitation, embryonic fibroblast cell line, PMID 15175328; coimmunoprecipitation, fibroblast, PMID 10795740